phthalimide
Homo sapiens, Comparative Toxicogenomics Database, MeSH C037431

Phthalimide analog results in decreased expression of protein:
- TNF (PMID 12729831)

Phthalimide analog results in increased expression of protein:
- TNF (PMID 12729831)
